One subsystem of Chang2010_Reduced_Kidney_FBA (BioModels MODEL1011080004), a genome-scale metabolic model of Homo sapiens: 1 reaction and 1 gene.

1. 1-alpha-VitaminD-25-hydroxylase(D3)
   25-Hydroxyvitamin D3 + H+ + NADPH + O2 → 1-alpha,25-Dihydroxyvitamin D3 + H2O + NADP+  (mitochondrion)
   Genes: CYP27B1

Subsystem: Vitamin D